A biochemical reaction

Equation
Docosanoic acid + NADPH + Oxygen + H+ <=> 22-Hydroxydocosanoate + NADP+ + H2O

Compounds
H2O (C00001, H2O)
NADPH (C00005, C21H30N7O17P3)
NADP+ (C00006, C21H29N7O17P3)
Oxygen (C00007, O2)
H+ (C00080, H)
Docosanoic acid (C08281, C22H44O2)
22-Hydroxydocosanoate (C19623, C22H44O3)

Substrate-product pairs
NADPH / NADP+ (RC00001)
Docosanoic acid / 22-Hydroxydocosanoate (RC00797)

Pathways
Cutin, suberine and wax biosynthesis (map00073)

This reaction is docosanoate,NADPH:oxygen oxidoreductase (22-hydroxylating).
KEGG reaction R09454

Enzymes
(EC 1.14.-.-)

Orthologs
fatty acid omega-hydroxylase (CYP86B1, K15402): Arabidopsis AT5G08250, CYP86B1

Comment
fatty acid omega-hydroxylase
